Ortholog: leucine-rich repeat-containing protein 15
KEGG ortholog K28877
Symbol: LRRC15

Functional classification:
- KEGG Orthology (KO) > Brite Hierarchies > Protein families: signaling and cellular processes > Transporters
- Transporters > Other transporters > Accessory factors involved in transport

Genes in model organisms:
- Homo sapiens (human): LRRC15
- Mus musculus (house mouse): Lrrc15
- Rattus norvegicus (rat): Lrrc15
- Danio rerio (zebrafish): lrrc15

Cross-references:
- TC: 8.A.43.1.13

References:
- Loo L et al. Fibroblast-expressed LRRC15 is a receptor for SARS-CoV-2 spike and controls antiviral and antifibrotic transcriptional programs. PLoS Biol 21:e3001967 (2023) doi:10.1371/journal.pbio.3001967
- Wang Y et al. LRRC15 promotes osteogenic differentiation of mesenchymal stem cells by modulating p65 cytoplasmic/nuclear translocation. Stem Cell Res Ther 9:65 (2018) doi:10.1186/s13287-018-0809-1
